itaconate degradation (MetaCyc pathway)

4 reactions in ModelSEED biochemistry, ordered through shared intermediates.

1. L-Citramalyl-CoA <=> Pyruvate + Acetyl-CoA
  (3S)-citramalyl-CoA pyruvate-lyase (acetyl-CoA-forming), rxn00177; EC 4.1.3.24, 4.1.3.25; dG'0 3.1 +/- 0.4 kcal/mol (eQuilibrator)
2. CoA + GTP + Itaconate <=> Phosphate + GDP + Itaconyl-CoA
  Itaconate:CoA ligase (GDP-forming), rxn01732; EC 6.2.1.4; dG'0 1.3 +/- 0.5 kcal/mol (eQuilibrator)
3. Succinyl-CoA + Itaconate <=> Succinate + Itaconyl-CoA
  Succinyl-CoA:citramalate CoA-transferase, rxn01734; EC 2.8.3.20, 2.8.3.7; dG'0 -0.2 +/- 0.4 kcal/mol (eQuilibrator)
4. L-Citramalyl-CoA <=> H2O + Itaconyl-CoA
  (3S)-citramalyl-CoA hydro-lyase (itaconyl-CoA-forming), rxn01805; EC 4.2.1.56; dG'0 2.2 +/- 0.4 kcal/mol (eQuilibrator)

Classes: Carboxylate Degradation; Degradation/Utilization/Assimilation